EHMT2-AS1 (Homo sapiens): relations recorded in Comparative Toxicogenomics Database

EHMT2-AS1 is affected by S-(1,2-dichlorovinyl)-L-cysteine [PMID 35811015]; lipopolysaccharide [PMID 35811015].